Pathway: CTP biosynthesis via de novo pathway
Organism: Escherichia coli (strain K12 / DH10B)

Class: Pyrimidine metabolism

Sub-pathway: CTP from UDP
Step 2 of 2: CTP synthase, gene pyrG (ECDH10B_2947), UniProt B1XDJ0, EC 6.3.4.2
  UTP + L-glutamine + ATP + H2O = CTP + L-glutamate + ADP + phosphate + 2 H(+) [RHEA:26426]
  L-glutamine + H2O = L-glutamate + NH4(+) [RHEA:15889]
  UTP + NH4(+) + ATP = CTP + ADP + phosphate + 2 H(+) [RHEA:16597]
  Regulation: Allosterically activated by GTP, when glutamine is the substrate; GTP has no effect on the reaction when ammonia is the substrate. The allosteric effector GTP functions by stabilizing the protein conformation that binds the tetrahedral intermediate(s) formed during glutamine hydrolysis. Inhibited by the product CTP, via allosteric rather than competitive inhibition.
  Function: Catalyzes the ATP-dependent amination of UTP to CTP with either L-glutamine or ammonia as the source of nitrogen. Regulates intracellular CTP levels through interactions with the four ribonucleotide triphosphates.
  Evidence for the pathway: by sequence model
